# TRDV3
Organism: Homo sapiens
Identifier: A0JD37
Protein name: T cell receptor delta variable 3

Regulation collected from pathway and interaction resources:
1. FOXP3 (Forkhead box protein P3) regulates transcription of TRDV3 [HTRIdb; PMID 20554955]

Intercellular roles and location: extracellular, plasma membrane, receptor